Slc4a8 (MGI:MGI:1928745)
GO-CAM causal activity model. Organism: Mus musculus.

Annotated activities:
- Slc4a8 acts causally upstream of or within embryo development [PMID 23677982]
Other statements:
- Slc4a8 (located in membrane (part of brain)) [PMID 18359573]
- Slc4a8 (located in membrane (part of oocyte)) [PMID 18359573]
- Slc4a8 (located in neuron projection) [PMID 18359573]
- Slc4a8 (located in neuronal cell body membrane) [PMID 18359573]
- Slc4a8 (located in plasma membrane (part of Purkinje cell)) [PMID 18359573]
- Slc4a8 (located in plasma membrane (part of granule cell)) [PMID 18359573]
- Slc4a8 (located in plasma membrane) [PMID 23500099]